Organism: Bacillus subtilis 168
Source: SubtiWiki

Genes in order:
1. walR (BSU_40410): two-component response regulator (OmpR family)
2. walK (BSU_40400): two-component sensor kinase
3. walH (BSU_40390): negative effector of [a protein]
4. walI (BSU_40380): negative effector of [a protein]
5. walJ (BSU_40370): 5'-3' double-stranded DNA exonuclease
6. htrC (BSU_40360): putative quality control membrane protease

Operon: walR to htrC operon
